Category: Acoustic Trauma
Organism: Homo sapiens
Source: DisGeNet, disease

Members (5):
1. KCNE1, KCNQ1, KCNQ4, OGG1, TAOK1